Disruption, Lysosome leads to Increase, Cytotoxicity (renal tubular cell)
Key event relationship 1679, AOP-Wiki
Upstream event: Disruption, Lysosome
Downstream event: Increase, Cytotoxicity (renal tubular cell)

Part of:
- Receptor mediated endocytosis and lysosomal overload leading to kidney toxicity (AOP 257)